Phenylpropanoids metabolism: recent insight into stress tolerance and plant development cues
Phenylpropanoids metabolism: recent insight into stress tolerance and plant development cues. Vincent Ninkuu, et al. Front Plant Sci. 2025;16(NA). PMC12242330, F1

Phenylpropanoid metabolic pathway

Text mining of the figure suggests these Homo sapiens genes: COMT, CAD, PRX
